FOLR1-PGR-SRC complex
Homo sapiens, CORUM

The progesterone receptor forms a complex with the folic acid receptor and tyrosine kinase cSrc. Progesterone receptor activation is necessary for folic acid-regulated cell proliferation and migration of cancer cells (PMID: 36455835).

Functions: regulation of cell migration; nuclear progesterone receptor binding; regulation of cell population proliferation; response to folic acid
Drugs: The clinically approved drugs both, dasatinib and bosutinib, are Src/Abl kinase inhibitor drugs and induce anti-inflammatory macrophages by inhibiting the salt-inducible kinases (PMID: 24692691; 25351958). Dasatinib potently inhibits the proliferation of many Triple-negative breast cancer (TNBC) cell lines. Bosutinib reduced the efficacy of Dasatinib in triple-negative breast cancer cell lines (PMID: 24692691).
Cell line: colon cancer cell line COLO-205
Purification: coimmunoprecipitation
Reference: PMID 36455835

Subunits (3):
- FOLR1 (folate receptor alpha): Folate receptor alpha
- PGR (progesterone receptor): Progesterone receptor
- SRC (SRC proto-oncogene, non-receptor tyrosine kinase): Proto-oncogene tyrosine-protein kinase Src
